Regulon: ArgR regulon
Species: Thermus aquaticus Y51MC23
Database: RegPrecise 3
Biological process: Arginine biosynthesis
Effector: Arginine
Regulator family: ArgR
Regulator locus tag: TaqDRAFT_5018
Regulog: ArgR - Deinococcus-Thermus
Regulator type: Transcription factor
Regulation mode: repressor (activator)
Size: 12 genes in 3 operons
Method: comparative genomics reconstruction; positions are relative to the first gene's start codon

Regulated operons:
- carB. Site: CGCATACCTTTGCC at -68 (score 4.4). Genes: carB (TaqDRAFT_5409): Carbamoyl-phosphate synthase large chain (EC 6.3.5.5).
- argF-COG4636-argC-argJ. Sites: CGCAAAGCCATGCG at -147 (score 4.4); TGCATAAGTTTGCA at -38 (score 4.8). Genes: argF (TaqDRAFT_3560): Ornithine carbamoyltransferase (EC 2.1.3.3); COG4636 (TaqDRAFT_3559): Conserved hypothetical protein, DUF820; argC (TaqDRAFT_3558): N-acetyl-gamma-glutamyl-phosphate reductase (EC 1.2.1.38); argJ (TaqDRAFT_3557): Glutamate N-acetyltransferase (EC 2.3.1.35) / N-acetylglutamate synthase (EC 2.3.1.1).
- argG-argH-argA-TTC1704-TTC1705-carA-carA. Site: TGTATACTTATACA at -44 (score 4.7). Genes: argG (TaqDRAFT_4745): Argininosuccinate synthase (EC 6.3.4.5); argH (TaqDRAFT_4746): Argininosuccinate lyase (EC 4.3.2.1); argA (TaqDRAFT_4747): N-acetylglutamate synthase (EC 2.3.1.1); TTC1704 (TaqDRAFT_4748): Hypothetical protein, UPF0150; TTC1705 (TaqDRAFT_4749): Hypothetical protein; carA (TaqDRAFT_4750): putative Carbamoyl-phosphate synthase small chain,(Carbamoyl- phosphate synthetase glutamine chain); carA (TaqDRAFT_4751): putative Carbamoyl-phosphate synthase small chain,(Carbamoyl- phosphate synthetase glutamine chain).
